Moxifloxacin
Bos taurus, Comparative Toxicogenomics Database, MeSH D000077266

Interactions in context:
- Moxifloxacin promotes the reaction [Camptothecin results in decreased activity of TOP1 protein] (PMID 18191106)
